Possible Homo sapiens genes, matched automatically to the figure's text: PAEP, RELA, FES, DLD, ACACB, SDHB

Caption: Antibiotic-specific biochemical pathways of resistance. Proteins that exhibited significant changes in abundance (±2-fold compared with untreated cells; p value < 0.05) in (A) streptomycin or (B) doxycycline-treated cells were mapped to molecular pathways by functional network associations (glycolysis, green; transcription and translation, gray; removal of reactive oxygen species (ROS), red; iron-sulfur (Fe-S) cluster biogenesis, blue; nitrogen cycle, tan; fatty acid biosynthesis, purple; arginine cycle, pink; tricarboxylic acid (TCA) cycle, yellow, capsular polysaccharide (CPS) biosynthesis, orange). Regulation of pathway reactions by proteins exhibiting unchanged (black vector), increased (green vector), or decreased (red segment) abundance. Selected cellular proteins are designated by shape: outer membrane porins (oval dimers), components involved in electron transport (pentagon), protein synthesis (oval), or removal of ROS (circle). The protein color is identical for pathway regulation that is common to both antibiotics, and subdued with red dashed borders if down-regulated in one treatment versus the other.
Paper: Decreased Antibiotic Susceptibility Driven by Global Remodeling of the Klebsiella pneumoniae Proteome. Sarah L. Keasey, et al. Mol Cell Proteomics. 2019 Apr;18(4):657-668. PMC6442359, F3
Pathway figure: Antibiotic-specific biochemical pathways of resistance
